# KHDRBS1 (KH RNA binding domain containing, signal transduction associated 1)

Organism: Homo sapiens
Source: PhosphoSitePlus regulatory sites

Modified sites with a known effect (13):
- S20 phosphorylation: RSSGRSGsMDPSGAH | process: neural plasticity; RNA splicing, induced | PMID 37595869
- T33 phosphorylation: AHPSVRQtPSRQPPL | function: molecular association, regulation; intracellular localization; protein conformation | process: cell cycle regulation; RNA splicing, inhibited; cell growth, induced; apoptosis, inhibited | other binding: RNA (disrupted) | PMID 36537190
- R45 dimethylation: PPLPHRSrGGGGGSR | function: intracellular localization | PMID 12529443
- R52 dimethylation: RGGGGGSrGGARASP | function: intracellular localization | PMID 12529443
- T61 phosphorylation: GARASPAtQPPPLLP | function: molecular association, regulation | process: DNA repair, induced; RNA splicing, induced | protein binding: PARP1 (induced) | other binding: RNA (induced) | PMID 36010841
- K96 sumoylation: PSATASVkMEPENKY | process: apoptosis, inhibited; transcription, inhibited | PMID 16568089
- R304 dimethylation: PPPVPRGrGVGPPRG | function: intracellular localization | PMID 12529443
- R310 monomethylation: GRGVGPPrGALVRGT | function: intracellular localization | PMID 12529443
- R315 monomethylation: PPRGALVrGTPVRGA | function: intracellular localization | PMID 12529443
- T317 phosphorylation: RGALVRGtPVRGAIT | function: molecular association, regulation; intracellular localization | process: cell cycle regulation; RNA splicing, inhibited; cell growth, induced; apoptosis, inhibited | other binding: RNA (disrupted) | PMID 36537190
- R320 monomethylation: LVRGTPVrGAITRGA | function: intracellular localization | PMID 12529443
- R325 monomethylation: PVRGAITrGATVTRG | function: intracellular localization | PMID 12529443
- T328 phosphorylation: GAITRGAtVTRGVPP | process: neural plasticity; RNA splicing, induced | PMID 37595869

Protein type: RNA-binding
UniProt: Q07666
